# serine racemase
KEGG reaction R00589

[Equation]
L-Serine <=> D-Serine

[Compounds]
  L-Serine (C00065, C3H7NO3)
  D-Serine (C00740, C3H7NO3)

[Substrate-product pairs]
  L-Serine / D-Serine (RC00302)

[Pathways]
  Glycine, serine and threonine metabolism (map00260)
  D-Amino acid metabolism (map00470)
  Metabolic pathways (map01100)

[Enzymes]
  amino-acid racemase (EC 5.1.1.10)
  serine racemase (EC 5.1.1.18)

[Orthologs]
  serine racemase (SRR, K12235): human SRR; Arabidopsis SR
  amino-acid racemase (racX, ygeA, K25316): E. coli ygeA
  amino-acid racemase (alr, bsrV, K25317)

[Cross-references]
  RHEA: 10983
